Cell-to-cell exchange system of EVs in living organisms
Harnessing extracellular vesicles for ischemic stroke management. Khan Haroon, et al. Regen Biomater. 2026;13(NA). PMC13082904, F1

Cell-to-cell exchange system of EVs in living organisms. EVs are generated through the endosomal biogenesis pathway and taken up by the recipient cell through multiple mechanisms. Once the cell uptake EVs, they could release their cargo into the lysosome, be directed to lysosome for degradation or traffic back to endosomal compartments and be recycled to extracellular space
